Organism: Methanocorpusculum labreanum (strain ATCC 43576 / DSM 4855 / Z)

Sub-pathway: NAD(+) from nicotinamide D-ribonucleotide
Step 1 of 1: Nicotinamide-nucleotide adenylyltransferase, gene Mlab_1019, UniProt A2SS82, EC 2.7.7.1
  beta-nicotinamide D-ribonucleotide + ATP + H(+) = diphosphate + NAD(+) [RHEA:21360]
  Location: Cytoplasm
  Evidence for the pathway: by sequence model

Pathway: NAD(+) biosynthesis (cofactor biosynthesis) in Methanocorpusculum labreanum (strain ATCC 43576 / DSM 4855 / Z).
